# gamma-F420-2:alpha-L-glutamate ligase
KEGG ortholog K14940
Symbol: cofF
EC: 6.3.2.32

Reactions catalysed
* ATP + Coenzyme F420 + L-Glutamate <=> ADP + Coenzyme F420-3 + Orthophosphate (R09401)

Pathways
* Methane metabolism (map00680)
* Metabolic pathways (map01100)
* Microbial metabolism in diverse environments (map01120)

Functional classification
* Enzymes > 6. Ligases > 6.3  Forming carbon-nitrogen bonds > 6.3.2  Acid-D-amino-acid ligases (peptide synthases) > 6.3.2.32  coenzyme gamma-F420-2:alpha-L-glutamate ligase

Cross-references
* COG: COG0189

References
* Li H et al. Glutathione synthetase homologs encode alpha-L-glutamate ligases for methanogenic coenzyme F420 and tetrahydrosarcinapterin biosyntheses. Proc Natl Acad Sci U S A 100:9785-90 (2003) doi:10.1073/pnas.1733391100
